Automatic matches of the figure's words to Homo sapiens gene names (unchecked): FOXP3, CCL5, CCL7, CXCL8, TAM, CTNNB1, PTEN, JAK2, B2M, LAG3, BTLA
Automatic matches of the figure's words to Mus musculus gene names (unchecked): Foxp3, Ccl5, Ccl7, Ctnnb1, ras, Pten, Jak2, B2m, Lag3, Btla

Caption: The inhibitors against target molecules are indicated, which could enhance antitumor responses in in mouse models when combined with PD-1/PD-L1 blockade.
Paper: Regulation of PD-1/PD-L1 pathway and resistance to PD-1/PD-L1 blockade. Jie Bai, et al. Oncotarget. 2017 Dec 15;8(66):110693-110707. PMC5746415, F1
Pathway figure: Regulation of PD-1/PD-L1 pathway and resistance to PD-1/PD-L1 blockade
